trimethylamine
Mus musculus, Comparative Toxicogenomics Database, MeSH C023336

Interactions in context:
- SLCO1A1 protein affects the abundance of trimethylamine (PMID 21561886)
- SLCO1A4 protein affects the abundance of trimethylamine (PMID 21561886)

Effects on cell and tissue processes:
- [Dextran Sulfate affects amine metabolic process] which results in decreased abundance of trimethylamine, in Urine (PMID 37385329)
